TRBJ2-2
Organism: Homo sapiens
Identifier: A0A0A0MT94
Protein name: T cell receptor beta joining 2-2

Regulation collected from pathway and interaction resources:
FOXP3 (Forkhead box protein P3) regulates transcription of TRBJ2-2 [HTRIdb; PMID 20554955]

Intercellular roles and location: plasma membrane, receptor